EGb761 suppressed vascular dementia via modulating Wnt/Beta-catenin signaling pathway-induced apoptosis and autophagy in hippocampal neuronal cells
EGb761 suppressed vascular dementia via modulating Wnt/β-catenin signaling pathway-induced apoptosis and autophagy in hippocampal neuronal cells. Nan Yin, et al. Eur J Med Res. 2025;30(NA). PMC12178017, F6

EGb761 mediates the Wnt/β-catenin signaling pathway to inhibit apoptosis and autophagy of hippocampal neuronal cells in rats with vascular dementia, thereby improving the damage in rats with vascular dementia

Possible Homo sapiens genes, matched automatically to the figure's text: DKK1, IRGM, LAMP1, SQSTM1, TFEB
